Pathway figure: Two hits are better than one: targeting both phosphatidylinositol 3-kinase and mammalian target of rapamycin as a therapeutic strategy for acute leukemia treatment
Paper: Two hits are better than one: targeting both phosphatidylinositol 3-kinase and mammalian target of rapamycin as a therapeutic strategy for acute leukemia treatment. Alberto M. Martelli, et al. Oncotarget. 2012 Apr;3(4):371-394. PMC3380573, Figure 1
Candidate Homo sapiens genes, from OCR of the figure and alias matching: IGF1, IRS1, MTOR, TSC2, RHEB, DEPTOR, EIF4B

Caption: TKRs (for example, IGF-1R) stimulate class I PI3K activity. PI3K generates PtdIns 3,4,5P3 from PtdIns 4,5,P2. PtdIns 3,4,5P3 attracts to the plasma membrane PDK1 which phosphorylates Akt at Thr 308. Full Akt activation requires Ser 473 phosphorylation by mTORC2. Active Akt inhibits TSC2 activity through direct phosphorylation. TSC2 is a GTP-ase activating protein (GAP) that functions in association with TSC1 to inactivate the small G protein Rheb. Akt-driven TSC1/TSC2 complex inactivation allows Rheb to accumulate in a GTP-bound state. Rheb-GTP then upregulates the protein kinase activity of mTORC1. mTORC1 targets p70S6K, 4E-BP1, S6RP, and eIF4B which are critical for mRNA translation. However, both mTORC1 and eIF4B are targeted also by the Ras/Raf/MEK/ERK pathway. p70S6K controls activation of both PI3K and Ras through an inhibitory loop which involves IRS-1/2. Arrows indicate activating events, whereas perpendicular lines highlight inhibitory events.Deptor: DEP-domain-containing mTOR interacting protein; 4E-BP1: eukaryotic initiation factor 4E-binding protein 1; eIF4B: eukaryotic initiation factor 4B; eIF4E: eukaryotic initiation factor 4E; ERK: extracellular signal-regulated kinase; IGF-1R: insulin-like growth factor-1 receptor; IRS-1/2: insulin receptor substrate 1/2; MEK: mitogen-activated protein kinase kinase; mLST8: mammalian Lethal-with-Sec-Thirteen 8; mTOR: mammalian target of rapamycin; mTORC1: mTOR complex 1; mTORC2: mTOR complex 2; PDK1: phosphatidylinositol-dependent kinase 1; PI3K: phosphatidylinositol 3-kinase; PRAS40: proline-rich Akt substrate 40; Protor: protein observed with Rictor; PtdIns 4,5P2: PtdIns-4,5-bisphosphate; PtdIns 3,4,5P3: PtdIns-3-4,5-trisphosphate; p70S6K: p70S6 kinase; p90RSK: p90 ribosomal S6 kinase; Raptor: regulatory associated protein of mTOR; Rheb: Ras homolog enriched in brain; Rictor: rapamycin-insensitive companion of mTOR; TRK: receptor tyrosine kinase; SIN1: stress-activated protein kinase-interacting protein 1; S6RP: S6 ribosomal protein; TSC1: tuberous sclerosis 1; TSC2: tuberous sclerosis 2.
